RHEA:70543: 3-O-(alpha-L-fucosyl)-L-seryl-[protein] + UDP-alpha-D-glucose = 3-O-(beta-D-glucosyl-(1->3)-alpha-L-fucosyl)-L-seryl-[protein] + UDP + H(+)

Left side:
- 3-O-(alpha-L-fucosyl)-L-seryl-[protein]: GENERIC:17914; reactive part 3-O-(alpha-L-fucosyl)-L-seryl residue (CHEBI:189632)
- UDP-alpha-D-glucose [UDP-α-D-glucose(2−)]: CHEBI:58885; formula C15H22N2O17P2, charge -2; SMILES O=c1ccn([C@@H]2O[C@H](COP(=O)([O-])OP(=O)([O-])O[C@H]3O[C@H](CO)[C@@H](O)[C@H](O)[C@H]3O)[C@@H](O)[C@H]2O)c(=O)[nH]1
Right side:
- 3-O-(beta-D-glucosyl-(1->3)-alpha-L-fucosyl)-L-seryl-[protein]: GENERIC:17926; reactive part 3-O-(beta-D-glucosyl-(1->3)-alpha-L-fucosyl)-L-seryl residue (CHEBI:189637)
- UDP [UDP(3−)]: CHEBI:58223; formula C9H11N2O12P2, charge -3; SMILES O=c1ccn([C@@H]2O[C@H](COP(=O)([O-])OP(=O)([O-])[O-])[C@@H](O)[C@H]2O)c(=O)[nH]1
- H(+) [hydron]: CHEBI:15378; formula H, charge 1; SMILES [H+]
Reaction SMILES (left to right): *N[C@@H](CO[C@@H]1O[C@@H](C)[C@@H](O)[C@@H](O)[C@@H]1O)C(*)=O.O=C1C=CN([C@@H]2O[C@H](COP(=O)([O-])OP(=O)([O-])O[C@H]3O[C@H](CO)[C@@H](O)[C@H](O)[C@H]3O)[C@@H](O)[C@H]2O)C(=O)N1>>*N[C@@H](CO[C@@H]1O[C@@H](C)[C@@H](O)[C@@H](O[C@@H]2O[C@H](CO)[C@@H](O)[C@H](O)[C@H]2O)[C@@H]1O)C(*)=O.O=C1C=CN([C@@H]2O[C@H](COP(=O)([O-])OP(=O)([O-])[O-])[C@@H](O)[C@H]2O)C(=O)N1.[H+]
Status: approved, chemically balanced.
Gene Ontology function: GO:0160265 O-fucosylpeptide 3-beta-glucosyltransferase activity
Cross-references: KEGG R09316

Enzymes curated in Swiss-Prot (2 proteins, 2 organisms):
- Homo sapiens (Human): B3GLCT, Beta-1,3-glucosyltransferase (Q6Y288; physiological direction left-to-right; experimental; PMID:16899492)
- Mus musculus (Mouse): B3glct, Beta-1,3-glucosyltransferase (Q8BHT6; physiological direction left-to-right; by similarity)

Literature: PMID:17032646, PMID:16899492
